Caption: (A) Blue bilberry. (B) Albino bilberry.
Paper: A wild ‘albino’ bilberry (Vaccinium myrtillus L.) from Slovenia shows three bottlenecks in the anthocyanin pathway and significant differences in the expression of several regulatory genes compared to the common blue berry type. Zala Zorenc, et al. PLoS One. 2017;12(12):e0190246. PMC5741254, F4
Pathway figure: A wild ‘albino’ bilberry (Vaccinium myrtillus L.) from Slovenia shows three bottlenecks in the anthocyanin pathway and significant differences in the expression of several regulatory genes compared to the common blue berry type
